EC 3.5.2.6: beta-lactamase (BRENDA) (part 10 of 44)
Reaction: A beta-lactam + H2O = a substituted beta-amino acid

Substrates and products (continued):
- cephalothin + H2O -> (2R)-5-[(acetyloxy)methyl]-2-[(R)-carboxy[(thiophen-2-ylacetyl)amino]methyl]-3,6-dihydro-2H-1,3-thiazine-4-carboxylic acid; further papers [Sauvage 2006, Voha 2006, Wang 2006, Power 2006, Petrella 2006, Mammeri 2006, Docquier 2003, Girlich 2007, Fonseca 2007, Doi 2008, Marchiaro 2007, Bae 2007, Rodriguez 2007, Juan 2008, Mendonca 2008, Stoczko 2008, Samuelsen 2008b, Mammeri 2009, Nagano 2009, Poirel 2009, Leonard 2008, Lejeune 2008, Pelto 2008, Perumal 2008, Wang 2008]
- cephalothin + H2O -> (2R)-5-[(acetyloxy)methyl]-2-[(R)-carboxy[(thiophen-2-ylacetyl)amino]methyl]-3,6-dihydro-2H-1,3-thiazine-4-carboxylic acid; further papers [Fenollar-Ferrer 2008, De Luca 2010, Papp-Wallace 2010, Doublet 2010, Baurin 2009, Drawz 2009, Docquier 2009, Brown 2009, De Wals 2009, Bonnin 2012]
- cephalothin + H2O -> (2R)-5-[(acetyloxy)methyl]-2-[(R)-carboxy[(thiophen-2-ylacetyl)amino]methyl]-3,6-dihydro-2H-1,3-thiazine-4-carboxylic acid (1% relative activity to benzylpenicillin); Streptomyces cacaoi [Ogawara 1981]
- cephalothin + H2O -> (2R)-5-[(acetyloxy)methyl]-2-[(R)-carboxy[(thiophen-2-ylacetyl)amino]methyl]-3,6-dihydro-2H-1,3-thiazine-4-carboxylic acid (101% of the activity with cephaloridine); Laribacter hongkongensis [Lau 2005]
- cephalothin + H2O -> (2R)-5-[(acetyloxy)methyl]-2-[(R)-carboxy[(thiophen-2-ylacetyl)amino]methyl]-3,6-dihydro-2H-1,3-thiazine-4-carboxylic acid (50% relative activity to cephaloridine); Proteus penneri [Grace 1986]
- cephalothin + H2O -> (2R)-5-[(acetyloxy)methyl]-2-[(R)-carboxy[(thiophen-2-ylacetyl)amino]methyl]-3,6-dihydro-2H-1,3-thiazine-4-carboxylic acid (GC1 beta-lactamase); Enterobacter cloacae, Enterobacter cloacae P99, Enterobacter cloacae GC1 [Kumar 2004]
- cephalothin + H2O -> (2R)-5-[(acetyloxy)methyl]-2-[(R)-carboxy[(thiophen-2-ylacetyl)amino]methyl]-3,6-dihydro-2H-1,3-thiazine-4-carboxylic acid (P99 beta-lactamase); Enterobacter cloacae, Enterobacter cloacae P99, Enterobacter cloacae GC1 [Kumar 2004]
- cephalothin + H2O -> (2R)-5-[(acetyloxy)methyl]-2-[(R)-carboxy[(thiophen-2-ylacetyl)amino]methyl]-3,6-dihydro-2H-1,3-thiazine-4-carboxylic acid (best substrate); Enterobacter cloacae, Enterobacter cloacae P99, Enterobacter cloacae GC1 [Kumar 2004]
- cephalothin + H2O -> (2R)-5-[(acetyloxy)methyl]-2-[(R)-carboxy[(thiophen-2-ylacetyl)amino]methyl]-3,6-dihydro-2H-1,3-thiazine-4-carboxylic acid (beta-lactamases CTX-M-25); Escherichia coli [Munday 2004]
- cephalothin + H2O -> (2R)-5-[(acetyloxy)methyl]-2-[(R)-carboxy[(thiophen-2-ylacetyl)amino]methyl]-3,6-dihydro-2H-1,3-thiazine-4-carboxylic acid (beta-lactamases CTX-M-26); Klebsiella pneumoniae [Munday 2004]
- cephalothin + H2O -> (2R)-5-[(acetyloxy)methyl]-2-[(R)-carboxy[(thiophen-2-ylacetyl)amino]methyl]-3,6-dihydro-2H-1,3-thiazine-4-carboxylic acid (binding mode of cephalothin, overview); uncultured bacterium [Cha 2016]
- cephalothin + H2O -> (2R)-5-[(acetyloxy)methyl]-2-[(R)-carboxy[(thiophen-2-ylacetyl)amino]methyl]-3,6-dihydro-2H-1,3-thiazine-4-carboxylic acid (plasmid-encoded, pBC1e, beta-lactamase ACT-1); Escherichia coli [Bauvois 2005]
- cephalothin + H2O -> (2R)-5-[(acetyloxy)methyl]-2-[(R)-carboxy[(thiophen-2-ylacetyl)amino]methyl]-3,6-dihydro-2H-1,3-thiazine-4-carboxylic acid (plasmid-encoded, pBC2e, beta-lactamase MIR-1); Escherichia coli [Bauvois 2005]
- cephalothin + H2O -> (2R)-5-[(acetyloxy)methyl]-2-[(R)-carboxy[(thiophen-2-ylacetyl)amino]methyl]-3,6-dihydro-2H-1,3-thiazine-4-carboxylic acid (plasmid-encoded, pBC3e, beta-lactamase CMY-1); Escherichia coli [Bauvois 2005]
- cephalothin + H2O -> (2R)-5-[(acetyloxy)methyl]-2-[(R)-carboxy[(thiophen-2-ylacetyl)amino]methyl]-3,6-dihydro-2H-1,3-thiazine-4-carboxylic acid (plasmid-encoded, pBC4e, beta-lactamase CMY-2); Escherichia coli [Bauvois 2005]
- cephalothin + H2O -> (2R)-5-[(acetyloxy)methyl]-2-[(R)-carboxy[(thiophen-2-ylacetyl)amino]methyl]-3,6-dihydro-2H-1,3-thiazine-4-carboxylic acid (poor substrate); Pseudomonas aeruginosa, Pseudomonas aeruginosa Dalgleish [Furth 1975]
- cephalothin + H2O -> (2R)-5-[(acetyloxy)methyl]-2-[(R)-carboxy[2-(thiophen-2-yl)acetamido]methyl]-3,6-dihydro-2H-1,3-thiazine-4-carboxylic acid; Klebsiella pneumoniae, Pseudomonas otitidis, Mycolicibacterium smegmatis [Oguri 2014, Borgianni 2015, Bansal 2017]
- cephalotin + H2O -> (2R)-5-[(acetyloxy)methyl]-2-[(R)-carboxy[(thiophen-2-ylacetyl)amino]methyl]-3,6-dihydro-2H-1,3-thiazine-4-carboxylic acid; Bacillus licheniformis, Stenotrophomonas maltophilia, Pseudomonas aeruginosa, Escherichia coli, Mycobacterium tuberculosis, Klebsiella pneumoniae [Fonze 2002, Garrity 2004, Girlich 2004, Alba 2005, Hugonnet 2007, Lassaux 2011, Borgianni 2011, Santella 2011, Lee 2011]
- cephamandol + H2O -> 2R)-2-[(R)-carboxy{[(2R)-2-hydroxy-2-phenylacetyl]amino}methyl]-5-{[(1-methyl-1H-tetrazol-5-yl)sulfanyl]methyl}-3,6-dihydro-2H-1,3-thiazine-4-carboxylic acid; Streptomyces antibioticus [Erne 1983]
- cephapirin + H2O -> (2R)-5-[(acetyloxy)methyl]-2-[(R)-carboxy{2-[(pyridin-4-yl)sulfanyl]acetamido}methyl]-3,6-dihydro-2H-1,3-thiazine-4-carboxylic acid; Staphylococcus aureus, Staphylococcus aureus PC1 [Zygmunt 1992]
- cephradine + H2O -> (2R)-2-[(R)-{[(2R)-2-amino-2-(cyclohexa-1,4-dien-1-yl)acetyl]amino}(carboxy)methyl]-5-methyl-3,6-dihydro-2H-1,3-thiazine-4-carboxylic acid; Citrobacter freundii, Morganella morganii, Stenotrophomonas maltophilia [Tajima 1980, Fujii-Kuriyama 1977, Crowder 1998]
- chromacef + H2O -> (2S)-2-[(S)-carboxy(2-phenylacetamido)methyl]-5-[(E)-2-(4-nitrophenyl)ethenyl]-3,6-dihydro-2H-1,3-thiazine-4-carboxylic acid; Pseudomonas aeruginosa [Aitha 2014]
- ciclacillin + H2O -> (2R,4S)-2-[(R)-[(1-aminocyclohexane-1-carbonyl)amino](carboxy)methyl]-5,5-dimethyl-1,3-thiazolidine-4-carboxylic acid; Bacillus cereus [Ogawara 1975]
- clavulanic acid + H2O -> (2R,4R,5Z)-2-(carboxymethyl)-5-(2-hydroxyethylidene)-1,3-oxazolidine-4-carboxylic acid; Streptomyces antibioticus, Stenotrophomonas maltophilia, Klebsiella pneumoniae, Klebsiella pneumoniae NP6 [Erne 1983, Crowder 1998, Khan 2014]
- cloxacillin + H2O -> (2R,4S)-2-[(R)-carboxy([[3-(2-chlorophenyl)-5-methyl-1,2-oxazol-4-yl]carbonyl]amino)methyl]-5,5-dimethyl-1,3-thiazolidine-4-carboxylic acid; plasmid pGEM-T-easy [Baurin 2009]
- cloxacillin + H2O -> (2R,4S)-2-[(R)-carboxy{[3-(2-chlorophenyl)-5-methyl-1,2-oxazole-4-carbonyl]amino}methyl]-5,5-dimethyl-1,3-thiazolidine-4-carboxylic acid; Streptomyces antibioticus, Bacillus cereus, Bacillus sp. (in: Bacteria), Bacillus sp. (in: Bacteria) No. 170, Pseudomonas aeruginosa, Streptomyces sp., Streptomyces albus, Klebsiella aerogenes, Serratia fonticola, Escherichia coli, Escherichia coli JM105, Moraxella catarrhalis, Shewanella algae, Burkholderia pseudomallei, Acinetobacter baumannii, Serratia marcescens, Psychrobacter immobilis, Pseudomonas fluorescens, Enterobacter cloacae, Pseudomonas fluorescens TAE4, Enterobacter cloacae 908R [Erne 1983, Klemes 1979, Sunaga 1979, Matthew 1978, Johnson 1975, Ogawara 1975, Ross 1973, Peduzzi 1997, Ledent 1993, Eliasson 1992, Heritier 2004, Keith 2005, Brown 2005, Michaux 2008, Samuelsen 2008b]
- cloxacillin + H2O -> (2R,4S)-2-[(R)-carboxy{[3-(2-chlorophenyl)-5-methyl-1,2-oxazole-4-carbonyl]amino}methyl]-5,5-dimethyl-1,3-thiazolidine-4-carboxylic acid (38% relative activity to benzylpenicillin); Streptomyces cacaoi [Ogawara 1981]
- cloxacillin + H2O -> (2R,4S)-2-[(R)-carboxy{[3-(2-chlorophenyl)-5-methyl-1,2-oxazole-4-carbonyl]amino}methyl]-5,5-dimethyl-1,3-thiazolidine-4-carboxylic acid (hydrolysis or inhibition, depending on pH, temperature, ratio enzyme/cloaxcillin); Bacillus cereus, Bacillus cereus 569/H/9 [Thornewell 1992]
- cloxacillin + H2O -> (2R,4S)-2-[(R)-carboxy{[3-(2-chlorophenyl)-5-methyl-1,2-oxazole-4-carbonyl]amino}methyl]-5,5-dimethyl-1,3-thiazolidine-4-carboxylic acid (low hydrolysis rate); Bacillus cereus [Bhopale 1993]
- cloxacillin + H2O -> (2R,4S)-2-[(R)-carboxy{[3-(2-chlorophenyl)-5-methyl-1,2-oxazole-4-carbonyl]amino}methyl]-5,5-dimethyl-1,3-thiazolidine-4-carboxylic acid (poor substrate); Pseudomonas aeruginosa [Furth 1975]
- cloxacillin + H2O -> (2R,4S)-2-[(R)-carboxy{[3-(2-chlorophenyl)-5-methyl-1,2-oxazole-4-carbonyl]amino}methyl]-5,5-dimethyl-1,3-thiazolidine-4-carboxylic acid (specific for); Escherichia coli [Sun 2003]
- CP 45899 + H2O -> (2R,4S)-2-(carboxymethyl)-5,5-dimethyl-1,1-dioxo-1lambda~6~,3-thiazolidine-4-carboxylic acid; Streptomyces antibioticus [Erne 1983]
- doripenem + H2O -> (4R,5S)-5-[(1S,2R)-1-carboxy-2-hydroxypropyl]-4-methyl-3-([(3S,5S)-5-[(sulfamoylamino)methyl]pyrrolidin-3-yl]sulfanyl)-4,5-dihydro-1H-pyrrole-2-carboxylic acid; Pseudomonas otitidis, Klebsiella pneumoniae, Escherichia coli [Borgianni 2015, Makena 2015]
- doripenem + H2O -> (4R,5S)-5-[(1S,2R)-1-carboxy-2-hydroxypropyl]-4-methyl-3-([(3S,5S)-5-[(sulfamoylamino)methyl]pyrrolidin-3-yl]sulfanyl)-4,5-dihydro-1H-pyrrole-2-carboxylic acid (very low activity); Mycobacterium tuberculosis, Mycobacterium tuberculosis H37Rv [Chow 2013, Hazra 2014]
- doripenem + H2O -> (4R,5S)-5-[(1S,2R)-1-carboxy-2-hydroxypropyl]-4-methyl-3-({(3S,5S)-5-[(sulfamoylamino)methyl]pyrrolidin-3-yl}sulfanyl)-4,5-dihydro-1H-pyrrole-2-carboxylic acid; Escherichia coli [Ishii 2007]
- ertapenem + H2O -> (4R,5S)-5-[(1S,2R)-1-carboxy-2-hydroxypropyl]-3-([(3S,5S)-5-[(3-carboxyphenyl)carbamoyl]pyrrolidin-3-yl]sulfanyl)-4-methyl-4,5-dihydro-1H-pyrrole-2-carboxylic acid; Klebsiella pneumoniae, Pseudomonas aeruginosa, Achromobacter sp. sallbros1, Pseudomonas otitidis, Klebsiella pneumoniae NP6 [Docquier 2009, Borgianni 2011, Santella 2011, El Salabi 2012, Borgianni 2015, Khan 2014]
- ertapenem + H2O -> (4R,5S)-5-[(1S,2R)-1-carboxy-2-hydroxypropyl]-3-([(3S,5S)-5-[(3-carboxyphenyl)carbamoyl]pyrrolidin-3-yl]sulfanyl)-4-methyl-4,5-dihydro-1H-pyrrole-2-carboxylic acid (very low activity); Mycobacterium tuberculosis, Mycobacterium tuberculosis H37Rv [Chow 2013, Hazra 2014]
- ertapenem + H2O -> (4R,5S)-5-[(1S,2R)-1-carboxy-2-hydroxypropyl]-3-({(3S,5S)-5-[(3-carboxyphenyl)carbamoyl]pyrrolidin-3-yl}sulfanyl)-4-methyl-4,5-dihydro-1H-pyrrole-2-carboxylic acid; Pseudomonas putida, Pseudomonas aeruginosa [Koh 2008, Samuelsen 2008b]
- ertapenem + H2O -> ?; Aliivibrio salmonicida [Kristiansen 2015]
- faropenem + H2O -> (2R)-2-[(1S,2R)-1-carboxy-2-hydroxypropyl]-5-[(2R)-tetrahydrofuran-2-yl]-2,3-dihydro-1,3-thiazole-4-carboxylic acid; Pectobacterium carotovorum, Klebsiella pneumoniae [Stoczko 2008, Docquier 2009]
- imipenem + H2O -> (5R)-3-[[2-(carbonoimidoylamino)ethyl]sulfanyl]-5-[(1S,2R)-1-carboxy-2-hydroxypropyl]-4,5-dihydro-1H-pyrrole-2-carboxylic acid; plasmid pBC, Klebsiella pneumoniae, Pseudomonas aeruginosa, Serratia fonticola, Achromobacter sp. sallbros1, Acinetobacter bereziniae [Papp-Wallace 2010, Docquier 2009, Lassaux 2011, Borgianni 2011, Santella 2011, Fonseca 2011, El Salabi 2012, Bonnin 2012]
- imipenem + H2O -> (5R)-5-[(1S,2R)-1-carboxy-2-hydroxypropyl]-3-([2-[(iminomethyl)amino]ethyl]sulfanyl)-4,5-dihydro-1H-pyrrole-2-carboxylic acid; Pseudomonas otitidis, Pseudomonas aeruginosa, Aeromonas veronii, Bacteroides fragilis, Stenotrophomonas maltophilia, Klebsiella pneumoniae, Escherichia coli, Klebsiella pneumoniae NP6 [Borgianni 2015, Stewart 2015, Zhang 2014, Makena 2015, Khan 2014]
- imipenem + H2O -> (5R)-5-[(1S,2R)-1-carboxy-2-hydroxypropyl]-3-({2-[(iminomethyl)amino]ethyl}sulfanyl)-4,5-dihydro-1H-pyrrole-2-carboxylic acid; Elizabethkingia meningoseptica, Bacteroides fragilis, Enterobacter cloacae, Aeromonas sobria, Aeromonas sobria 163a, Stenotrophomonas maltophilia, Shewanella algae, Pseudomonas aeruginosa, Janthinobacterium lividum, Acinetobacter baumannii, Escherichia coli, Mycolicibacterium fortuitum, Morganella morganii subsp. morganii, Citrobacter koseri, Serratia marcescens, Aeromonas hydrophila, Pseudomonas putida, Chryseobacterium indologenes, Alkalihalobacillus clausii, Serratia fonticola, Achromobacter xylosoxidans, Mycobacterium tuberculosis, Klebsiella pneumoniae, Kluyvera ascorbata, Citrobacter freundii, Burkholderia cenocepacia, Aeromonas veronii bv. sobria, Enterobacter cloacae P99 [Rossolini 1998, Toney 1997, Mariotte-Boyer 1996, Yang 1996, Walsh 1996, Garrity 2004, Heritier 2004, Girlich 2004, Castanheira 2004, Docquier 2004, Heritier 2005, Gacar 2005, Alba 2005, Sauvage 2006, Power 2006, Brown 2005, Petrella 2006, Yamaguchi 2005, Garau 2005, Docquier 2003, Horsfall 2007, Perilli 2006, Girlich 2007, Fonseca 2007, Doi 2008]

References:
[Grace 1986] Grace, M.E.; Gregory, F.M.; Hung, P.P.; Fu, K.P. Purification and properties of a beta-lactamase from Proteus penneri (1986), J. Antibiot., 7, 938-942.
[Erne 1983] Erne, A.M.; Zahner, H.; Werner, R.G. Isolation and characterisation of the potent broad spectrum beta-lactamase AME 1 from Streptomyces antibioticus ssp. antibioticus (1983), FEMS Microbiol. Lett., 16, 117-121.
[Tajima 1980] Tajima, M.; Takenouchi, Y.; Sugawara, S.; Inoue, M.; Mitsuhashi, S. Purification and properties of chromosomally mediated beta-lactamase from Citrobacter freundii GN7391 (1980), J. Gen. Microbiol., 121, 449-456.
[Ogawara 1981] Ogawara, H.; Mantoku, A.; Shimada, S. beta-Lactamase from Streptomyces cacaoi. Purification and properties (1981), J. Biol. Chem., 256, 2649-2655.
[Klemes 1979] Klemes, Y.; Citri, N. Preparation and properties of an immobilized derivative of penicillinase (1979), Biotechnol. Bioeng., 21, 897-905.
[Sunaga 1979] Sunaga, T.; Akiba, T.; Horikoshi, K. Separation and properties of penicillinase of an alkalophilic Bacillus (1979), Agric. Biol. Chem., 43, 477-480.
[Matthew 1978] Matthew, M. Properies of the beta-lactamase specified by the Pseudomonas plasmid R151 (1978), FEMS Microbiol. Lett., 4, 241-244.
[Fujii-Kuriyama 1977] Fujii-Kuriyama, Y.; Yamamoto, M.; Sugawara, S. Purification and properties of beta-lactamase from Proteus morganii (1977), J. Bacteriol., 131, 726-734.
[Johnson 1975] Johnson, K.; Duez, C.; Frere, J.M.; Ghuysen, J.M. beta-Lactamases (Actinomycetes species) (1975), Methods Enzymol., 43, 687-698.
[Ogawara 1975] Ogawara, H.; Umezawa, H. Bacillus cereus beta-lactamase. Reaction with N-bromosuccinimide and the properties of the product (1975), Biochim. Biophys. Acta, 391, 435-447.
[Furth 1975] Furth, A.J. Purification and properties of a constitutive beta-lactamase from Pseudomonas aeruginosa strain Dalgleish (1975), Biochim. Biophys. Acta, 377, 431-443.
[Ross 1973] Ross, G.W.; Boulton, M.G. Purification of beta-lactamases on QAE-sephadex (1973), Biochim. Biophys. Acta, 309, 430-439.
[Rossolini 1998] Rossolini, G.M.; Franceschini, N.; Riccio, M.L.; Mercuri, P.S.; Perilli, M.; Galleni, M.; Frere, J.M.; Amicosante,G. Characterisation and sequence of the Chryseobacterium (flavobacterium) meningosepticum carbapenemase: a new molecular class B beta-lactamase showing a broad substrate profile (1998), Biochem. J., 332, 145-152.
[Crowder 1998] Crowder, M.W.; Walsh, T.R.; Banovic, L.; Pettit, M.; Spencer, J. Overexpression, purification, and characterization of the cloned metallo-beta-lactamase L1 from Stenotrophomonas maltophilia (1998), Antimicrob. Agents Chemother., 42, 921-926.
[Peduzzi 1997] Peduzzi, J.; Farzaneh, S.; Reynaud, A.; Barthelemy, M.; Labia, R. Characterization and amino acid sequence analysis of a new oxyimino cephalosporin-hydrolysing class A beta-lactamase from Serratia fonticolc CUV (1997), Biochim. Biophys. Acta, 1341, 58-70.
[Toney 1997] Toney, J.H.; Wu, J.K.; Overbye, K.M.; Thompson, C.M.; Pompliano, D.L. High-yield expression, purification, and characterization of active, soluble Bacteroides fragilis metallo-beta-lactamase, CcrA (1997), Protein Expr. Purif., 9, 355-362.
[Mariotte-Boyer 1996] Mariotte-Boyer, S.; Nicolas-Chanoine, M.H.; Labia, R. A kinetic study of NMC-A beta-lactamase, an Ambler class A carbapenemase also hydrolysing cephamycins (1996), FEMS Microbiol. Lett., 143, 29-33.
[Yang 1996] Yang, A.; Bush, K. Biochemical characterization of the carbapenem-hydrolyzing beta-lactamse AsbM1 from Aeromonas sobria AER 14M; a member of a novel subgroup of metallo-beta-lactamases (1996), FEMS Microbiol. Lett., 137, 193-200.
[Walsh 1996] Walsh, T.R.; Gamblin, S.; Emery, D.; McGowan, A.P.; Bennett, P.M. Enzyme kinetics and biochemical analysis of ImiS, the metallo-beta-lactamase from Aeromonas sobria 163a (1996), J. Antimicrob. Chemother., 37, 423-431.
[Bhopale 1993] Bhopale, G.M.; Naik, S.R. Penicillinase as a potenitial enzyme marker for enzyme linked immunosorbent assay and its application in immunodiagnostics (1993), Hindustan Antibiot. Bull., 35, 157-172.
[Ledent 1993] Ledent, P.; Raquet, X.; Joris, B.; Van Beeumen, J.; Frere, J.M. A comparative study of beta-lactamases (1993), Biochem. J., 292, 439-443.
[Thornewell 1992] Thornewell, J.; Waley, G. Site-directed mutagenesis and substrate-induced inactivation of beta-lactamase I (1992), Biochem. J., 288, 1045-1051.
[Eliasson 1992] Eliasson, I.; Kamme, C.; Vang, M.; Waley, S.G. Characterization of cell-bound papain-soluble beta-lactamases in BRO-1 and BRO-2 producing strains of Moraxella (Branhamella) catarrhalis and Moraxella nonliquefaciens (1992), Eur. J. Clin. Microbiol. Infect. Dis., 11, 313-321.
[Zygmunt 1992] Zygmunt, D.J.; Stratton, C.W.; Kernodle, D.S. Characterization of four beta-lactamases produced by Straphylococcus aureus (1992), Antimicrob. Agents Chemother., 36, 440-445.
[Fonze 2002] Fonze, E.; Vanhove, M.; Dive, G.; Sauvage, E.; Frere, J.M.; Charlier, P. Crystal structures of the Bacillus licheniformis BS3 class A beta-lactamase and of the acyl-enzyme adduct formed with cefoxitin (2002), Biochemistry, 41, 1877-1885.
[Kumar 2004] Kumar, S.; Adediran, S.A.; Nukaga, M.; Pratt, R.F. Kinetics of turnover of cefotaxime by the Enterobacter cloacae P99 and GCl beta-lactamases: two free enzyme forms of the P99 beta-lactamase detected by a combination of pre- and post-steady state kinetics (2004), Biochemistry, 43, 2664-2672.
[Garrity 2004] Garrity, J.D.; Carenbauer, A.L.; Herron, L.R.; Crowder, M.W. Metal binding Asp-120 in metallo-beta-lactamase L1 from Stenotrophomonas maltophilia plays a crucial role in catalysis (2004), J. Biol. Chem., 279, 920-927.
[Sun 2003] Sun, T.; Nukaga, M.; Mayama, K.; Braswell, E.H.; Knox, J.R. Comparison of beta-lactamases of classes A and D: 1.5-A crystallographic structure of the class D OXA-1 oxacillinase (2003), Protein Sci., 12, 82-91.
[Heritier 2004] Heritier, C.; Poirel, L.; Nordmann, P. Genetic and biochemical characterization of a chromosome-encoded carbapenem-hydrolyzing ambler class D beta-lactamase from Shewanella algae (2004), Antimicrob. Agents Chemother., 48, 1670-1675.
[Girlich 2004] Girlich, D.; Naas, T.; Nordmann, P. Biochemical characterization of the naturally occurring oxacillinase OXA-50 of Pseudomonas aeruginosa (2004), Antimicrob. Agents Chemother., 48, 2043-2048.
[Castanheira 2004] Castanheira, M.; Toleman, M.A.; Jones, R.N.; Schmidt, F.J.; Walsh, T.R. Molecular characterization of a beta-lactamase gene, blaGIM-1, encoding a new subclass of metallo-beta-lactamase (2004), Antimicrob. Agents Chemother., 48, 4654-4661.
[Docquier 2004] Docquier, J.D.; Lopizzo, T.; Liberatori, S.; Prenna, M.; Thaller, M.C.; Frere, J.M.; Rossolini, G.M. Biochemical characterization of the THIN-B metallo-beta-lactamase of Janthinobacterium lividum (2004), Antimicrob. Agents Chemother., 48, 4778-4783.
[Munday 2004] Munday, C.J.; Boyd, D.A.; Brenwald, N.; Miller, M.; Andrews, J.M.; Wise, R.; Mulvey, M.R.; Hawkey, P.M. Molecular and kinetic comparison of the novel extended-spectrum beta-lactamases CTX-M-25 and CTX-M-26 (2004), Antimicrob. Agents Chemother., 48, 4829-4834.
[Keith 2005] Keith, K.E.; Oyston, P.C.; Crossett, B.; Fairweather, N.F.; Titball, R.W.; Walsh, T.R.; Brown, K.A. Functional characterization of OXA-57, a class D beta-lactamase from Burkholderia pseudomallei (2005), Antimicrob. Agents Chemother., 49, 1639-1641.
[Lau 2005] Lau, S.K.; Ho, P.L.; Li, M.W.; Tsoi, H.W.; Yung, R.W.; Woo, P.C.; Yuen, K.Y. Cloning and characterization of a chromosomal class C beta-lactamase and its regulatory gene in Laribacter hongkongensis (2005), Antimicrob. Agents Chemother., 49, 1957-1964.
[Heritier 2005] Heritier, C.; Poirel, L.; Fournier, P.E.; Claverie, J.M.; Raoult, D.; Nordmann, P. Characterization of the naturally occurring oxacillinase of Acinetobacter baumannii (2005), Antimicrob. Agents Chemother., 49, 4174-4179.
[Bauvois 2005] Bauvois, C.; Ibuka, A.S.; Celso, A.; Alba, J.; Ishii, Y.; Frere, J.M.; Galleni, M. Kinetic properties of four plasmid-mediated AmpC beta-lactamases (2005), Antimicrob. Agents Chemother., 49, 4240-4246.
[Gacar 2005] Gacar, G.G.; Midilli, K.; Kolayli, F.; Ergen, K.; Gundes, S.; Hosoglu, S.; Karadenizli, A.; Vahaboglu, H. Genetic and enzymatic properties of metallo-beta-lactamase VIM-5 from a clinical isolate of Enterobacter cloacae (2005), Antimicrob. Agents Chemother., 49, 4400-4403.
[Alba 2005] Alba, J.; Ishii, Y.; Thomson, K.; Moland, E.S.; Yamaguchi, K. Kinetics study of KPC-3, a plasmid-encoded class A carbapenem-hydrolyzing beta-lactamase (2005), Antimicrob. Agents Chemother., 49, 4760-4762.
[Sauvage 2006] Sauvage, E.; Fonze, E.; Quinting, B.; Galleni, M.; Frere, J.M.; Charlier, P. Crystal structure of the Mycobacterium fortuitum class A beta-lactamase: structural basis for broad substrate specificity (2006), Antimicrob. Agents Chemother., 50, 2516-2521.
[Voha 2006] Voha, C.; Docquier, J.D.; Rossolini, G.M.; Fosse, T. Genetic and biochemical characterization of FUS-1 (OXA-85), a narrow-spectrum class D beta-lactamase from Fusobacterium nucleatum subsp. polymorphum (2006), Antimicrob. Agents Chemother., 50, 2673-2679.
[Wang 2006] Wang, F.; Cassidy, C.; Sacchettini, J.C. Crystal structure and activity studies of the Mycobacterium tuberculosis beta-lactamase reveal its critical role in resistance to beta-lactam antibiotics (2006), Antimicrob. Agents Chemother., 50, 2762-2771.
[Power 2006] Power, P.; Galleni, M.; Ayala, J.A.; Gutkind, G. Biochemical and molecular characterization of three new variants of AmpC beta-lactamases from Morganella morganii (2006), Antimicrob. Agents Chemother., 50, 962-967.
[Brown 2005] Brown, S.; Young, H.K.; Amyes, S.G. Characterisation of OXA-51, a novel class D carbapenemase found in genetically unrelated clinical strains of Acinetobacter baumannii from Argentina (2005), Clin. Microbiol. Infect., 11, 15-23.
[Petrella 2006] Petrella, S.; Renard, M.; Ziental-Gelus, N.; Clermont, D.; Jarlier, V.; Sougakoff, W. Characterization of the chromosomal class A beta-lactamase CKO from Citrobacter koseri (2006), FEMS Microbiol. Lett., 254, 285-292.
[Mammeri 2006] Mammeri, H.; Poirel, L.; Nazik, H.; Nordmann, P. Cloning and functional characterization of the ambler class C beta-lactamase of Yersinia ruckeri (2006), FEMS Microbiol. Lett., 257, 57-62.
[Yamaguchi 2005] Yamaguchi, Y.; Kuroki, T.; Yasuzawa, H.; Higashi, T.; Jin, W.; Kawanami, A.; Yamagata, Y.; Arakawa, Y.; Goto, M.; Kurosaki, H. Probing the role of Asp-120(81) of metallo-beta-lactamase (IMP-1) by site-directed mutagenesis, kinetic studies, and X-ray crystallography (2005), J. Biol. Chem., 280, 20824-20832.
[Garau 2005] Garau, G.; Bebrone, C.; Anne, C.; Galleni, M.; Frere, J.M.; Dideberg, O. A metallo-beta-lactamase enzyme in action: crystal structures of the monozinc carbapenemase CphA and its complex with biapenem (2005), J. Mol. Biol., 345, 785-795.
[Docquier 2003] Docquier, J.D.; Riccio, M.L.; Mugnaioli, C.; Luzzaro, F.; Endimiani, A.; Toniolo, A.; Amicosante, G.; Rossolini, G.M. IMP-12, a new plasmid-encoded metallo-beta-lactamase from a Pseudomonas putida clinical isolate. (2003), Antimicrob. Agents Chemother., 47, 1522-1528.
[Horsfall 2007] Horsfall, L.E.; Garau, G.; Lienard, B.M.; Dideberg, O.; Schofield, C.J.; Frere, J.M.; Galleni, M. Competitive inhibitors of the CphA metallo-beta-lactamase from Aeromonas hydrophila (2007), Antimicrob. Agents Chemother., 51, 2136-2142.
[Perilli 2006] Perilli, M.; Caporale, B.; Celenza, G.; Pellegrini, C.; Docquier, J.D.; Mezzatesta, M.; Rossolini, G.M.; Stefani, S.; Amicosante, G. Identification and characterization of a new metallo-beta-lactamase, IND-5, from a clinical isolate of Chryseobacterium indologenes (2006), Antimicrob. Agents Chemother., 51, 2988-2990.
[Girlich 2007] Girlich, D. ; Leclercq, R. ; Naas, T.; Nordmanni, P. Molecular and biochemical characterization of the chromosome-encoded class A beta-lactamase BCL-1 from Bacillus clausii (2007), Antimicrob. Agents Chemother., 51, 4009-4014.
[Fonseca 2007] Fonseca, F.; Sarmento, A.C.; Henriques, I.; Samyn, B.; van Beeumen, J.; Domingues,P.; Domingues, M.R.; Saavedra, M.J.; and Correia, A. Biochemical characterization of SFC-1, a class A carbapenem-hydrolyzing beta-lactamase (2007), Antimicrob. Agents Chemother., 51, 4512-4514.
[Doi 2008] Doi, Y.; Poirel, L.; Paterson, D.L.; Nordmann, P. Characterization of a naturally occurring class D beta-lactamase from Achromobacter xylosoxidans (2008), Antimicrob. Agents Chemother., 52, 1952-1956.
[Marchiaro 2007] Marchiaro, P.; Tomatis, P.E.; Mussi, M.A.; Pasteran, F.; Viale, A.M; Limansky, A.S.; Vila, A.J. Biochemical characterization of metallo-beta-lactamase VIM-11 from a Pseudomonas aeruginosa clinical strain (2007), Antimicrob. Agents Chemother., 52, 2250-2252.
[Hugonnet 2007] Hugonnet, J.E.; Blanchard, J.S. Irreversible inhibition of the Mycobacterium tuberculosis beta-lactamase by clavulanate (2007), Biochemistry, 46, 11998-12004.
[Bae 2007] Bae, I.K.; Lee, Y-N.; Jeong, S.H.; Hong, S.G.; Lee, J.H.; Lee, S.H.; Kim, H.J.; Youn, H. Genetic and biochemical characterization of GES-5, an extended-spectrum class A beta-lactamase from Klebsiella pneumoniae (2007), Diagn. Microbiol. Infect. Dis., 58, 465-468.
[Michaux 2008] Michaux, C.; Massant, J.; Kerff, F.; Frere, J.M.; Docquier, J.D.; Vandenberghe, I.; Samyn, B.; Pierrard, A.; Feller, G.; Charlier, P.; Van Beeumen, J.; Wouters, J. Crystal structure of a cold-adapted class C beta-lactamase (2008), FEBS J., 275, 1687-1697.
[Ishii 2007] Ishii, Y.; Galleni, M.; Ma, L.; Frere, J.-M.; Yamaguchi, K. Biochemical characterisation of the CTX-M-14 beta-lactamase (2007), Int. J. Antimicrob. Agents, 29, 159-164.
[Rodriguez 2007] Rodriguez, M.M.; Power, P.; Bauvois, C.; Di Conza, J.; Ayala, J.A.; Galleni, M.; Gutkind, G. Characterisation of KLUA-9, a beta-lactamase from extended-spectrum cephalosporin-susceptible Kluyvera ascorbata, and genetic organisation of blaKLUA-9 (2007), Int. J. Antimicrob. Agents, 29, 332-337.
[Juan 2008] Juan, C.; Beceiro, A.; Gutiérrez, O.; Albertí, S.; Garau, M.; Pérez, J.L.; Bou, G.; Oliver, A. Characterization of the new metallo-beta-lactamase VIM-13 and its integron-borne gene from a Pseudomonas aeruginosa clinical isolate in Spain (2008), Antimicrob. Agents Chemother., 52, 3589-3596.
[Koh 2008] Koh, T.H.; Yamaguchi, K.; Ishii, Y. Characterisation of the metallo-beta-lactamase VIM-6 and its genetic support (2008), Int. J. Antimicrob. Agents, 32, 446-449.
[Mendonca 2008] Mendonca, N.; Manageiro, V.; Bonnet, R.; Canica, M. Biochemical characterization of SHV-55, an extended-spectrum class a beta -lactamase from Klebsiella pneumoniae (2008), Antimicrob. Agents Chemother., 52, 1897-1898.
[Stoczko 2008] Stoczko, M.; Frere, J.; Rossolini, G.M.; Docquier, J. Functional diversity among metallo-beta -lactamases: characterization of the CAR-1 enzyme of Erwinia carotovora (2008), Antimicrob. Agents Chemother., 52, 2473-2479.
[Samuelsen 2008b] Samuelsen, O.; Castanheira, M.; Walsh, T.R.; Spencer, J. Kinetic characterization of VIM-7, a divergent member of the VIM metallo-beta -lactamase family (2008), Antimicrob. Agents Chemother., 52, 2905-2908.
[Mammeri 2009] Mammeri, H.; Galleni, M.; Nordmann, P. Role of the Ser-287-Asn replacement in the hydrolysis spectrum extension of AmpC beta -lactamases in Escherichia coli (2009), Antimicrob. Agents Chemother., 53, 323-326.
[Nagano 2009] Nagano, Y.; Nagano, N.; Wachino, J.; Ishikawa, K.; Arakawa, Y. Novel chimeric beta -lactamase CTX-M-64, a hybrid of CTX-M-15-like and CTX-M-14 beta -lactamases, found in a Shigella sonnei strain resistant to various oxyimino-cephalosporins, including ceftazidime (2009), Antimicrob. Agents Chemother., 53, 69-74.
[Poirel 2009] Poirel, L.; Rodriguez-Martinez, J.; Plesiat, P.; Nordmann, P. Naturally occurring class A beta -lactamases from the Burkholderia cepacia complex (2009), Antimicrob. Agents Chemother., 53, 876-882.
[Leonard 2008] Leonard, D.A.; Hujer, A.M.; Smith, B.A.; Schneider, K.D.; Bethel, C.R.; Hujer, K.M.; Bonomo, R.A. The role of OXA-1 beta -lactamase Asp66 in the stabilization of the active-site carbamate group and in substrate turnover (2008), Biochem. J., 410, 455-462.
[Lejeune 2008] Lejeune, A.; Pain, R.H.; Charlier, P.; Frere, J.; Matagne, A. TEM-1 beta -lactamase folds in a nonhierarchical manner with transient non-native interactions involving the C-terminal region (2008), Biochemistry, 47, 1186-1193.
[Pelto 2008] Pelto, R.B.; Pratt, R.F. Kinetics and mechanism of inhibition of a serine beta -lactamase by O-aryloxycarbonyl hydroxamates (2008), Biochemistry, 47, 12037-12046.
[Perumal 2008] Perumal, S.K.; Adediran, S.A.; Pratt, R.F. beta -Ketophosphonates as beta -lactamase inhibitors: Intramolecular cooperativity between the hydrophobic subsites of a class D beta -lactamase (2008), Bioorg. Med. Chem., 16, 6987-6994.
[Wang 2008] Wang, Q.; Cheng, J.; Chen, Y.; Ye, Y.; Li, J.; Zhang, X. Characterization of a novel AmpC-type plasmid-mediated beta -lactamase from an Escherichia coli strain isolated in China (2008), Curr. Microbiol., 57, 558-563.
[Fenollar-Ferrer 2008] Fenollar-Ferrer, C.; Frau, J.; Donoso, J.; Munoz, F. Evolution of class C beta -lactamases: factors influencing their hydrolysis and recognition mechanisms (2008), Theor. Chem. Acc., 121, 209-218.
[De Luca 2010] De Luca, F.; Giraud-Morin, C.; Rossolini, G.M.; Docquier, J.D.; Fosse, T. Genetic and biochemical characterization of TRU-1, the endogenous class C beta-lactamase from Aeromonas enteropelogenes (2010), Antimicrob. Agents Chemother., 54, 1547-1554.
[Papp-Wallace 2010] Papp-Wallace, K.M.; Taracila, M.; Hornick, J.M.; Hujer, A.M.; Hujer, K.M.; Distler, A.M.; Endimiani, A.; Bonomo, R.A. Substrate selectivity and a novel role in inhibitor discrimination by residue 237 in the KPC-2 beta-lactamase (2010), Antimicrob. Agents Chemother., 54, 2867-2877.
[Doublet 2010] Doublet, B.; Robin, F.; Casin, I.; Fabre, L.; Le Fleche, A.; Bonnet, R.; Weill, F.X. Molecular and biochemical characterization of the natural chromosome-encoded class A beta-lactamase from Pseudomonas luteola (2010), Antimicrob. Agents Chemother., 54, 45-51.
[Baurin 2009] Baurin, S.; Vercheval, L.; Bouillenne, F.; Falzone, C.; Brans, A.; Jacquamet, L.; Ferrer, J.L.; Sauvage, E.; Dehareng, D.; Frere, J.M.; Charlier, P.; Galleni, M.; Kerff, F. Critical role of tryptophan 154 for the activity and stability of class D beta-lactamases (2009), Biochemistry, 48, 11252-11263.
[Drawz 2009] Drawz, S.M.; Bethel, C.R.; Hujer, K.M.; Hurless, K.N.; Distler, A.M.; Caselli, E.; Prati, F.; Bonomo, R.A. The role of a second-shell residue in modifying substrate and inhibitor interactions in the SHV beta-lactamase: a study of ambler position Asn276 (2009), Biochemistry, 48, 4557-4566.
[Docquier 2009] Docquier, J.D.; Calderone, V.; De Luca, F.; Benvenuti, M.; Giuliani, F.; Bellucci, L.; Tafi, A.; Nordmann, P.; Botta, M.; Rossolini, G.M.; Mangani, S. Crystal structure of the OXA-48 beta-lactamase reveals mechanistic diversity among class D carbapenemases (2009), Chem. Biol., 16, 540-547.
[Brown 2009] Brown, N.G.; Shanker, S.; Prasad, B.V.; Palzkill, T. Structural and biochemical evidence that a TEM-1 beta-lactamase N170G active site mutant acts via substrate-assisted catalysis (2009), J. Biol. Chem., 284, 33703-33712.
[De Wals 2009] De Wals, P.Y.; Doucet, N.; Pelletier, J.N. High tolerance to simultaneous active-site mutations in TEM-1 beta-lactamase: Distinct mutational paths provide more generalized beta-lactam recognition (2009), Protein Sci., 18, 147-160.
[Lassaux 2011] Lassaux, P.; Traore, D.A.; Loisel, E.; Favier, A.; Docquier, J.D.; Sohier, J.S.; Laurent, C.; Bebrone, C.; Frere, J.M.; Ferrer, J.L.; Galleni, M. Biochemical and structural characterization of the subclass B1 metallo-beta-lactamase VIM-4 (2011), Antimicrob. Agents Chemother., 55, 1248-1255.
[Borgianni 2011] Borgianni, L.; Prandi, S.; Salden, L.; Santella, G.; Hanson, N.D.; Rossolini, G.M.; Docquier, J.D. Genetic context and biochemical characterization of the IMP-18 metallo-beta-lactamase identified in a Pseudomonas aeruginosa isolate from the United States (2011), Antimicrob. Agents Chemother., 55, 140-145.
[Santella 2011] Santella, G.; Docquier, J.D.; Gutkind, G.; Rossolini, G.M.; Radice, M. Purification and biochemical characterization of IMP-13 metallo-beta-lactamase (2011), Antimicrob. Agents Chemother., 55, 399-401.
[Fonseca 2011] Fonseca, F.; Arthur, C.J.; Bromley, E.H.; Samyn, B.; Moerman, P.; Saavedra, M.J.; Correia, A.; Spencer, J. Biochemical characterization of Sfh-I, a subclass B2 metallo-beta-lactamase from Serratia fonticola UTAD54 (2011), Antimicrob. Agents Chemother., 55, 5392-5395.
[Lee 2011] Lee, K.; Yum, J.H.; Yong, D.; Jeong, S.H.; Rossolini, G.M.; Docquier, J.D.; Chong, Y. Biochemical characterization of the TEM-107 extended-spectrum beta-lactamase in a Klebsiella pneumoniae isolate from South Korea (2011), Antimicrob. Agents Chemother., 55, 5930-5932.
[El Salabi 2012] El Salabi, A.; Borra, P.S.; Toleman, M.A.; Samuelsen, O.; Walsh, T.R. Genetic and biochemical characterization of a novel metallo-beta-lactamase, TMB-1, from an Achromobacter xylosoxidans strain isolated in Tripoli, Libya (2012), Antimicrob. Agents Chemother., 56, 2241-2245.
[Bonnin 2012] Bonnin, R.A.; Ocampo-Sosa, A.A.; Poirel, L.; Guet-Revillet, H.; Nordmann, P. Biochemical and genetic characterization of carbapenem-hydrolyzing beta-lactamase OXA-229 from Acinetobacter bereziniae (2012), Antimicrob. Agents Chemother., 56, 3923-3927.
[Oguri 2014] Oguri, T.; Furuyama, T.; Okuno, T.; Ishii, Y.; Tateda, K.; Bonomo, R.A.; Shimizu-Ibuka, A. Crystal structure of Mox-1, a unique plasmid-mediated class C beta-lactamase with hydrolytic activity towards moxalactam (2014), Antimicrob. Agents Chemother., 58, 3914-3920.
[Borgianni 2015] Borgianni, L.; De Luca, F.; Thaller, M.C.; Chong, Y.; Rossolini, G.M.; Docquier, J.D. Biochemical characterization of the POM-1 metallo-beta-lactamase from Pseudomonas otitidis (2015), Antimicrob. Agents Chemother., 59, 1755-1758.
[Chow 2013] Chow, C.; Xu, H.; Blanchard, J.S. Kinetic characterization of hydrolysis of nitrocefin, cefoxitin, and meropenem by beta-lactamase from Mycobacterium tuberculosis (2013), Biochemistry, 52, 4097-4104.
[Hazra 2014] Hazra, S.; Xu, H.; Blanchard, J.S. Tebipenem, a new carbapenem antibiotic, is a slow substrate that inhibits the beta-lactamase from Mycobacterium tuberculosis (2014), Biochemistry, 53, 3671-3678.
[Aitha 2014] Aitha, M.; Marts, A.R.; Bergstrom, A.; Moeller, A.J.; Moritz, L.; Turner, L.; Nix, J.C.; Bonomo, R.A.; Page, R.C.; Tierney, D.L.; Crowder, M.W. Biochemical, mechanistic, and spectroscopic characterization of metallo-beta-lactamase VIM-2 (2014), Biochemistry, 53, 7321-7331.
[Stewart 2015] Stewart, N.K.; Smith, C.A.; Frase, H.; Black, D.J.; Vakulenko, S.B. Kinetic and structural requirements for carbapenemase activity in GES-type beta-lactamases (2015), Biochemistry, 54, 588-597.
[Zhang 2014] Zhang, Y.L.; Yang, K.W.; Zhou, Y.J.; LaCuran, A.E.; Oelschlaeger, P.; Crowder, M.W. Diaryl-substituted azolylthioacetamides: Inhibitor discovery of New Delhi metallo-beta-lactamase-1 (NDM-1) (2014), ChemMedChem, 9, 2445-2448.
[Makena 2015] Makena, A.; Brem, J.; Pfeffer, I.; Geffen, R.E.; Wilkins, S.E.; Tarhonskaya, H.; Flashman, E.; Phee, L.M.; Wareham, D.W.; Schofield, C.J. Biochemical characterization of New Delhi metallo-beta-lactamase variants reveals differences in protein stability (2015), J. Antimicrob. Chemother., 70, 463-469.
[Kristiansen 2015] Kristiansen, A.; Grgic, M.; Altermark, B.; Leiros, I. Properties and distribution of a metallo-beta-lactamase (ALI-1) from the fish pathogen Aliivibrio salmonicida LFI1238 (2015), J. Antimicrob. Chemother., 70, 766-772.
[Khan 2014] Khan, A.; Faheem, M.; Danishuddin, M.; Khan, A.U. Evaluation of inhibitory action of novel non beta-lactam inhibitor against Klebsiella pneumoniae carbapenemase (KPC-2) (2014), PLoS ONE, 9, e108246.
[Cha 2016] Cha, S.S.; An, Y.J. Crystal structure of EstSRT1, a family VIII carboxylesterase displaying hydrolytic activity toward oxyimino cephalosporins (2016), Biochem. Biophys. Res. Commun., 478, 818-824 .
[Bansal 2017] Bansal, A.; Kar, D.; Pandey, S.D.; Matcha, A.; Kumar, N.G.; Nathan, S.; Ghosh, A.S. A tyrosine residue along with a glutamic acid of the omega-like loop governs the beta-lactamase activity of MSMEG_4455 in Mycobacterium smegmatis (2017), Protein J., 36, 220-227 .